Reaction: 1,2-Diacyl-sn-glycerol(14:0/16:2(9Z,12Z)) (MNXM1091500) + Digalactosyl-diacylglycerol(20:5(5Z,8Z,11Z,14Z,17Z)/16:2(9Z,12Z)) (MNXM1092846) = 1,2-Diacyl-3-O-galactosyl-sn-glycerol(14:0/16:2(9Z,12Z)) (MNXM1093364) + 1,2-Diacyl-3-O-galactosyl-sn-glycerol(20:5(5Z,8Z,11Z,14Z,17Z)/16:2(9Z,12Z)) (MNXM1093379)
Not balanced or not checked.

The same reaction in each source database:
- BiGG: Digalactosyl-diacylglycerol(20:5(5Z,8Z,11Z,14Z,17Z)/16:2(9Z,12Z)) + 1,2-Diacyl-sn-glycerol(14:0/16:2(9Z,12Z)) = 1,2-Diacyl-3-O-galactosyl-sn-glycerol(14:0/16:2(9Z,12Z)) + 1,2-Diacyl-3-O-galactosyl-sn-glycerol(20:5(5Z,8Z,11Z,14Z,17Z)/16:2(9Z,12Z))

Names: Galactolipid galactosyltransferase(20:5(5Z,8Z,11Z,14Z,17Z)/16:2(9Z,12Z))

Source identifiers: BiGG GGGT_EPA_HDDE_9_h
MetaNetX MNXR157588
